Organism: Helicobacter pylori (strain DSM 105292 / G27)

Sub-pathway: GMP from XMP (L-Gln route)
Step 1 of 1: GMP synthase [glutamine-hydrolyzing], gene guaA (HPG27_988), UniProt B5Z842, EC 6.3.5.2
  XMP + L-glutamine + ATP + H2O = GMP + L-glutamate + AMP + diphosphate + 2 H(+) [RHEA:11680]
  Evidence for the pathway: by sequence model

Pathway: GMP biosynthesis (purine metabolism) in Helicobacter pylori (strain DSM 105292 / G27).
